WNK4 gain of function mutation
KEGG variant 65266v1, Homo sapiens
Type: Gain of function
Gene: WNK4  WNK lysine deficient protein kinase 4

Variations
* mutations; OmimVar: 601844

Networks
* Hormone/cytokine signaling (nt06325)

Diseases
* Hyperkalemic distal renal tubular acidosis (RTA type 4) (H00243)

References
* Wilson FH et al. Human hypertension caused by mutations in WNK kinases. Science 293:1107-12 (2001) PMID:11498583
